Participants:
- 1-hexadecanoyl-2-(5Z,8Z,11Z,14Z-eicosatetraenoyl)-sn-glycero-3-phosphocholine [1-palmitoyl-2-arachidonoyl-sn-glycero-3-phosphocholine]: CHEBI:73003; formula C44H80NO8P, charge 0; SMILES CCCCC/C=C\C/C=C\C/C=C\C/C=C\CCCC(=O)O[C@H](COC(=O)CCCCCCCCCCCCCCC)COP(=O)([O-])OCC[N+](C)(C)C
- N-(acetyl)-sphing-4-enine [N-acetylsphingosine]: CHEBI:46979; formula C20H39NO3, charge 0; SMILES CCCCCCCCCCCCC/C=C/[C@@H](O)[C@H](CO)NC(C)=O
- 1-hexadecanoyl-N-(acetyl)-sphing-4-enine [1-O-palmitoyl-N-acetylsphingosine]: CHEBI:76077; formula C36H69NO4, charge 0; SMILES CCCCCCCCCCCCC/C=C/[C@@H](O)[C@H](COC(=O)CCCCCCCCCCCCCCC)NC(C)=O
- 2-(5Z,8Z,11Z,14Z)-eicosatetraenoyl-sn-glycero-3-phosphocholine [2-arachidonoyl-sn-glycero-3-phosphocholine]: CHEBI:76079; formula C28H50NO7P, charge 0; SMILES CCCCC/C=C\C/C=C\C/C=C\C/C=C\CCCC(=O)O[C@H](CO)COP(=O)([O-])OCC[N+](C)(C)C
Reaction SMILES (left to right): CCCCC/C=C\C/C=C\C/C=C\C/C=C\CCCC(=O)O[C@H](COC(=O)CCCCCCCCCCCCCCC)COP(=O)([O-])OCC[N+](C)(C)C.CCCCCCCCCCCCC/C=C/[C@@H](O)[C@H](CO)NC(C)=O>>CCCCCCCCCCCCC/C=C/[C@@H](O)[C@H](COC(=O)CCCCCCCCCCCCCCC)NC(C)=O.CCCCC/C=C\C/C=C\C/C=C\C/C=C\CCCC(=O)O[C@H](CO)COP(=O)([O-])OCC[N+](C)(C)C
Status: approved, chemically balanced.

Enzymes curated in Swiss-Prot (5 proteins, 5 organisms):
- Homo sapiens (Human): PLA2G15, Lysosomal phospholipase A and acyltransferase (Q8NCC3; physiological direction left-to-right; experimental; PMID:29724779)
- Mus musculus (Mouse): Pla2g15, Lysosomal phospholipase A and acyltransferase (Q8VEB4; physiological direction left-to-right; experimental; PMID:16837646)
- Bos taurus (Bovine): PLA2G15, Lysosomal phospholipase A and acyltransferase (Q8WMP9; physiological direction left-to-right; by similarity)
- Canis lupus familiaris (Dog) (Canis familiaris): PLA2G15, Lysosomal phospholipase A and acyltransferase (Q6XPZ3; physiological direction left-to-right; by similarity)
- Rattus norvegicus (Rat): Pla2g15, Lysosomal phospholipase A and acyltransferase (Q675A5; physiological direction left-to-right; by similarity)

Literature: PMID:16837646, PMID:29724779

These participants make up RHEA:38775: 1-hexadecanoyl-2-(5Z,8Z,11Z,14Z-eicosatetraenoyl)-sn-glycero-3-phosphocholine + N-(acetyl)-sphing-4-enine = 1-hexadecanoyl-N-(acetyl)-sphing-4-enine + 2-(5Z,8Z,11Z,14Z)-eicosatetraenoyl-sn-glycero-3-phosphocholine
Specific form of: N-(acetyl)-sphing-4-enine + a 1,2-diacyl-sn-glycero-3-phosphocholine = 1-O-acyl-N-(acetyl)-sphing-4-enine + a 2-acyl-sn-glycero-3-phosphocholine (RHEA:44512)
